UMP biosynthesis via de novo pathway in Vesicomyosocius okutanii subsp. Calyptogena okutanii (strain HA)

Class: Pyrimidine metabolism

Sub-pathway: (S)-dihydroorotate from bicarbonate
Step 2 of 3: Aspartate carbamoyltransferase catalytic subunit, gene pyrB (COSY_0049), UniProt A5CXW7, EC 2.1.3.2
  carbamoyl phosphate + L-aspartate = N-carbamoyl-L-aspartate + phosphate + H(+) [RHEA:20013]
  Function: Catalyzes the condensation of carbamoyl phosphate and aspartate to form carbamoyl aspartate and inorganic phosphate, the committed step in the de novo pyrimidine nucleotide biosynthesis pathway.
  Evidence for the pathway: by sequence model

Sub-pathway: UMP from orotate
Step 1 of 2: Orotate phosphoribosyltransferase, gene pyrE (COSY_0891), UniProt A5CVN5, EC 2.4.2.10
  orotidine 5'-phosphate + diphosphate = orotate + 5-phospho-alpha-D-ribose 1-diphosphate [RHEA:10380]
  Cofactors: Mg(2+)
  Function: Catalyzes the transfer of a ribosyl phosphate group from 5-phosphoribose 1-diphosphate to orotate, leading to the formation of orotidine monophosphate (OMP).
  Evidence for the pathway: by sequence model
